BioModels BIOMD0000000316: Shen-Orr2002_FeedForward_AND_gate

Organism: Escherichia coli
Publication: PMID 11967538
Annotated as: GO:0016563, GO:0010628

This is the coherent feed forward loop with an AND-gate like control of the response operon described in the article:
Network motifs in the transcriptional regulation network of Escherichia coli
Shai S. Shen-Orr, Ron Milo, Shmoolik Mangan, Uri Alon, Nat Genet 2002 31:64-68; PMID: 11967538 ; DOI: 10.1038/ng881 ;
Abstract:
Little is known about the design principles of transcriptional regulation networks that control gene expression in cells. Recent advances in data collection and analysis, however, are generating unprecedented amounts of information about gene regulation networks. To understand these complex wiring diagrams, we sought to break down such networks into basic building blocks. We generalize the notion of motifs, widely used for sequence analysis, to the level of networks. We define 'network motifs' as patterns of interconnections that recur in many different parts of a network at frequencies much higher than those found in randomized networks. We applied new algorithms for systematically detecting network motifs to one of the best-characterized regulation networks, that of direct transcriptional interactions in Escherichia coli. We find that much of the network is composed of repeated appearances of three highly significant motifs. Each network motif has a specific function in determining gene expression, such as generating temporal expression programs and governing the responses to fluctuating external signals. The motif structure also allows an easily interpretable view of the entire known transcriptional network of the organism. This approach may help define the basic computational elements of other biological networks.
This model reproduces the timecourse presented in Figure 2a. All species and parameters in the model are dimensionless.

Compartments: cell (size 1) GO:0005622

Species
- X: initial 0; fixed; CHEBI:36080; GO:0016563
- Y: initial 0; CHEBI:36080; GO:0016563
- Z: initial 0; CHEBI:36080

Reactions
1. r1 (transcription): (nothing) => Y
   modifier: X
   rate = F(X, Ty)
   with Ty = 0.5
   GO:0010467, GO:0045893
2. r2 (degradation): Y => (nothing)
   rate = a * Y
   with a = 1
   GO:0030163
3. r3 (transcription): (nothing) => Z
   modifiers: X, Y
   rate = F(X, Ty) * F(Y, Tz)
   with Ty = 0.5, Tz = 0.5
   GO:0010467, GO:0045893
4. r4 (degradation): Z => (nothing)
   rate = a * Z
   with a = 1
   GO:0030163

Functions
- F(X, T) = {1 if X >= T; otherwise 0}

Events
- e1: when time >= 3, set X = 1
- e2: when time >= 3.5, set X = 0
- e3: when time >= 10, set X = 1
- e4: when time >= 15, set X = 0